L-tryptophan biosynthesis in Thermoplasma volcanium (strain ATCC 51530 / DSM 4299 / JCM 9571 / NBRC 15438 / GSS1)

Class: Amino-acid biosynthesis

Sub-pathway: L-tryptophan from chorismate
Step 2 of 5: Anthranilate phosphoribosyltransferase, gene trpD (TV1055), UniProt Q979V5, EC 2.4.2.18
  N-(5-phospho-beta-D-ribosyl)anthranilate + diphosphate = 5-phospho-alpha-D-ribose 1-diphosphate + anthranilate [RHEA:11768]
  Cofactors: Mg(2+)
  Evidence for the pathway: by sequence model
Step 3 of 5: N-(5'-phosphoribosyl)anthranilate isomerase, gene trpF (TV1054), UniProt Q979V6, EC 5.3.1.24
  N-(5-phospho-beta-D-ribosyl)anthranilate = 1-(2-carboxyphenylamino)-1-deoxy-D-ribulose 5-phosphate [RHEA:21540]
Step 4 of 5: Indole-3-glycerol phosphate synthase, gene trpC (TV1051), UniProt Q979V9, EC 4.1.1.48
  1-(2-carboxyphenylamino)-1-deoxy-D-ribulose 5-phosphate + H(+) = (1S,2R)-1-C-(indol-3-yl)glycerol 3-phosphate + CO2 + H2O [RHEA:23476]
  Evidence for the pathway: by sequence model
Step 5 of 5: Tryptophan synthase beta chain, gene trpB (TV0959), UniProt Q97A51, EC 4.2.1.20
  (1S,2R)-1-C-(indol-3-yl)glycerol 3-phosphate + L-serine = D-glyceraldehyde 3-phosphate + L-tryptophan + H2O [RHEA:10532]
  Cofactors: pyridoxal 5'-phosphate
  Function: The beta subunit is responsible for the synthesis of L-tryptophan from indole and L-serine.
